Events in order:
1. Molecular initiating event: Inhibition, Antgonism of NE receptor [molecular level]
2. Key event: Decreased, Binding of NE to NE receptors on GnRH neurons [cellular level]
3. Key event: Decreased, GnRH cfos activity [molecular level]
4. Key event: Decreased, GnRH pulsatility/release [cellular level]
5. Key event: Decreased, LH Surge [cellular level]
6. Key event: Delayed, Ovulation [individual level]
7. Key event: Decreased, Cortical granule release/distribution upon fertilization [cellular level]
8. Key event: Altered, Formation of cortical envelope [cellular level]
9. Key event: Abnormal, Sperm penetration (polyspermy) [cellular level]
10. Key event: Altered, Chromosome number (polyploid) zygote [cellular level]
11. Adverse outcome: Decreased, Decreased fecundity [individual level]

Name: Alpha-noradrenergic antagonism leads to reduced fecundity via delayed ovulation
Adverse outcome pathway 126, AOP-Wiki. Short name: α-noradrenergic- reduced fecundity